glycocholate(out) = glycocholate(in)
Rhea reaction RHEA:71851

Left side:
- glycocholate (outside): CHEBI:29746; formula C26H42NO6, charge -1; SMILES C[C@H](CCC(=O)NCC(=O)[O-])[C@H]1CC[C@H]2[C@@H]3[C@H](O)C[C@@H]4C[C@H](O)CC[C@]4(C)[C@H]3C[C@H](O)[C@]12C
Right side:
- glycocholate (inside): CHEBI:29746; formula C26H42NO6, charge -1; SMILES C[C@H](CCC(=O)NCC(=O)[O-])[C@H]1CC[C@H]2[C@@H]3[C@H](O)C[C@@H]4C[C@H](O)CC[C@]4(C)[C@H]3C[C@H](O)[C@]12C
Reaction SMILES (left to right): [H][C@@]12C[C@H](O)CC[C@]1(C)[C@@]1([H])C[C@H](O)[C@@]3(C)[C@@]([H])(CC[C@]3([H])[C@H](C)CCC(=O)NCC(=O)[O-])[C@]1([H])[C@H](O)C2>>[H][C@@]12C[C@H](O)CC[C@]1(C)[C@@]1([H])C[C@H](O)[C@@]3(C)[C@@]([H])(CC[C@]3([H])[C@H](C)CCC(=O)NCC(=O)[O-])[C@]1([H])[C@H](O)C2
Status: approved, transport across a membrane, chemically balanced.
Cross-references: Reactome R-HSA-192315.3; Reactome R-HSA-194079.4; Reactome R-HSA-194083.5; Reactome R-HSA-194130.5; Reactome R-HSA-9733964.2

Enzymes curated in Swiss-Prot (21 proteins, 8 organisms):
- Homo sapiens (Human): SLCO1A2, Solute carrier organic anion transporter family member 1A2 (P46721; experimental; PMID:7557095); SLCO4C1, Solute carrier organic anion transporter family member 4C1 (Q6ZQN7; experimental; PMID:20610891); SLC51A, Organic solute transporter subunit alpha (Q86UW1; by similarity); SLC51B, Organic solute transporter subunit beta (Q86UW2; by similarity); SLCO3A1, Solute carrier organic anion transporter family member 3A1 (Q9UIG8; physiological direction right-to-left; experimental; PMID:30063921)
- Mus musculus (Mouse): Slc51b, Organic solute transporter subunit beta (Q80WK2; experimental; PMID:16317684); Slco4c1, Solute carrier organic anion transporter family member 4C1 (Q8BGD4; by similarity); Slc51a, Organic solute transporter subunit alpha (Q8R000; experimental; PMID:16317684); Slco3a1, Solute carrier organic anion transporter family member 3A1 (Q8R3L5; physiological direction right-to-left; by similarity); Slco1a5, Solute carrier organic anion transporter family member 1A5 (Q91YY5; by similarity)
- Rattus norvegicus (Rat): Slco1a5, Solute carrier organic anion transporter family member 1A5 (O88397; experimental; PMID:11093941); Slco4c1, Solute carrier organic anion transporter family member 4C1 (Q71MB6; by similarity); Slco3a1, Solute carrier organic anion transporter family member 3A1 (Q99N02; physiological direction right-to-left; by similarity)
- Bos taurus (Bovine): SLC51B, Organic solute transporter subunit beta (A0JNM1; by similarity); SLC51A, Organic solute transporter subunit alpha (Q3T124; by similarity); SLCO3A1, Solute carrier organic anion transporter family member 3A1 (Q8HYW2; physiological direction right-to-left; by similarity)
- Danio rerio (Zebrafish) (Brachydanio rerio): slc51a, Organic solute transporter subunit alpha (Q66I08; by similarity)
- Leucoraja erinaceus (Little skate) (Raja erinacea): slc51b, Organic solute transporter subunit beta (Q90YM4; by similarity); slc51a, Organic solute transporter subunit alpha (Q90YM5; by similarity)
- Pongo abelii (Sumatran orangutan) (Pongo pygmaeus abelii): SLCO4C1, Solute carrier organic anion transporter family member 4C1 (Q5RFF0; by similarity)
- Xenopus tropicalis (Western clawed frog) (Silurana tropicalis): slc51a, Organic solute transporter subunit alpha (A9ULC7; by similarity)

Literature: PMID:7557095, PMID:11159893, PMID:16317684, PMID:20610891
